tRNA-Glu (cpd11912) in ModelSEED biochemistry

formula C10H12N5O3R, charge 0, mass 251.0

Synonyms: tRNA (Glu); tRNA(Glu)

KEGG C01641; BiGG trnaglu

Formed in:
- NADPH + H+ + L-Glutamyl-tRNA-Glu <=> NADP + L-Glutamate1-semialdehyde + tRNA-Glu (rxn06591, EC 1.2.1.70)
- 4.2 ATP + 0.05 L-Lysyl-tRNA + 0.13 L-Alanyl-tRNA + 0.07 L-Leucyl-tRNA + 0.03 L-Arginyl-tRNA + 0.04 Gln-tRNA(Gln) + 0.2 Glycyl-tRNA(Gly) + 0.02 L-Methionyl-tRNA + 0.04 L-Seryl-tRNA(Ser) + 0.08 L-Valyl-tRNA(Val) + 0.04 L-Prolyl-tRNA(Pro) + 0.02 L-Tyrosyl-tRNA(Tyr) + 0.04 L-Aspartyl-tRNA(Asp) + 0.04 L-Glutamyl-tRNA-Glu + 0.01 L-Histidyl-tRNA(His) + 0.05 L-Threonyl-tRNA(Thr) + 0.02 L-Cysteinyl-tRNA(Cys) + 0.05 L-Isoleucyl-tRNA(Ile) + 0.04 Asn-tRNA(Asn) + 0.02 L-Phenylalanyl-tRNA(Phe) + 0.01 L-Tryptophanyl-tRNA(Trp) <=> 4.2 ADP + 4.2 Phosphate + 0.0988 Protein + 0.02 tRNA(Tyr) + 0.13 tRNA(Ala) + 0.03 tRNA(Arg) + 0.04 tRNA(Asn) + 0.04 tRNA(Asp) + 0.02 tRNA(Cys) + 0.04 tRNA(Gln) + 0.04 tRNA-Glu + 0.2 tRNA(Gly) + 0.01 tRNA(His) + 0.05 tRNA(Ile) + 0.07 tRNA(Leu) + 0.05 tRNA(Lys) + 0.02 tRNA(Met) + 0.02 tRNA(Phe) + 0.04 tRNA(Pro) + 0.04 tRNA(Ser) + 0.05 tRNA(Thr) + 0.01 tRNA(Trp) + 0.08 tRNA(Val) (rxn12192)
- 19974 H2O + 19944 GTP + 1083 L-Alanyl-tRNA + 777 L-Leucyl-tRNA + 449 L-Arginyl-tRNA + 524 Gln-tRNA(Gln) + 934 Glycyl-tRNA(Gly) + 257 L-Methionyl-tRNA + 598 L-Seryl-tRNA(Ser) + 596 L-Valyl-tRNA(Val) + 436 L-Prolyl-tRNA(Pro) + 253 L-Tyrosyl-tRNA(Tyr) + 660 L-Aspartyl-tRNA(Asp) + 612 L-Glutamyl-tRNA-Glu + 177 L-Histidyl-tRNA(His) + 566 L-Threonyl-tRNA(Thr) + 107 L-Cysteinyl-tRNA(Cys) + 506 L-Isoleucyl-tRNA(Ile) + 507 Asn-tRNA(Asn) + 330 L-Phenylalanyl-tRNA(Phe) + 125 L-Tryptophanyl-tRNA(Trp) + 505 L-Lysine-tRNA (Lys) <=> 19944 Phosphate + 19944 GDP + 28346 H+ + 253 tRNA(Tyr) + 1083 tRNA(Ala) + 449 tRNA(Arg) + 507 tRNA(Asn) + 660 tRNA(Asp) + 107 tRNA(Cys) + 524 tRNA(Gln) + 612 tRNA-Glu + 934 tRNA(Gly) + 177 tRNA(His) + 506 tRNA(Ile) + 777 tRNA(Leu) + 505 tRNA(Lys) + 257 tRNA(Met) + 330 tRNA(Phe) + 436 tRNA(Pro) + 598 tRNA(Ser) + 566 tRNA(Thr) + 125 tRNA(Trp) + 596 tRNA(Val) + protein for shewanella MR-1 (aerobic growth) (rxn13742)
- L-Glutamyl-tRNA-Glu <=> tRNA-Glu + L-Glutamate_biomass (rxn31113)
- tRNA-Glu [inside] <=> tRNA-Glu [outside] (rxn32082)
Consumed in:
- ATP + L-Glutamate + tRNA-Glu <=> PPi + AMP + H+ + L-Glutamyl-tRNA-Glu (rxn06937, EC 6.1.1.17, 6.1.1.24)
- 33 ATP + 26 L-Glutamate + 12 tRNA-Glu <=> 22 PPi + 43 AMP + 6 H+ + 6 L-Glutamyl-tRNA-Glu (rxn31475)
- ATP + L-Glutamate + tRNA-Glu <=> PPi + AMP + Glu-tRNA(Gln) (rxn53088)